Zmat3 (MGI:MGI:1195270)
Organism: Mus musculus
Type: Gene Ontology causal activity model

Annotated activities:
- Zmat3 acts causally upstream of or within negative regulation of cell growth [PMID 12135743]